Arginine and Proline Metabolism in Escherichia coli SE11
Subsystem of iECSE_1348, a genome-scale metabolic model of Escherichia coli SE11. It holds 41 reactions and 40 genes.

reaction | equation | compartment | EC | gene rule | PMID
ACODA: Acetylornithine deacetylase | N2-Acetyl-L-ornithine + H2O -> Acetate + Ornithine | cytosol | 3.5.1.16, 3.5.1.14 | ECSE_4250 | -
ORNDC: Ornithine Decarboxylase | H+ + Ornithine -> CO2 + Putrescine | cytosol | 4.1.1.17 | ECSE_3234 | -
PTRCTA: Putrescine Transaminase | 2-Oxoglutarate + Putrescine -> 4-Aminobutanal + L-Glutamate | cytosol | 2.6.1.29, 2.6.1.82 | ECSE_3354 | -
ABUTD: Aminobutyraldehyde dehydrogenase | 4-Aminobutanal + H2O + NAD+ -> 4-Aminobutanoate + 2 H+ + NADH | cytosol | 1.2.1.19, 1.2.1.3, 1.2.1.- | ECSE_1526 | -
ABTA: 4-aminobutyrate transaminase | 4-Aminobutanoate + 2-Oxoglutarate -> L-Glutamate + Succinic semialdehyde | cytosol | 2.6.1.19 | ECSE_2915 or ECSE_1354 | -
ACGS: N-acetylglutamate synthase | Acetyl-CoA + L-Glutamate -> N-Acetyl-L-glutamate + CoA + H+ | cytosol | 2.3.1.1 | ECSE_3075 | -
ACGK: Acetylglutamate kinase | N-Acetyl-L-glutamate + ATP -> N-Acetyl-L-glutamyl 5-phosphate + ADP | cytosol | 2.7.2.8 | ECSE_4252 | -
AGPR: N-acetyl-g-glutamyl-phosphate reductase | N-Acetyl-L-glutamate 5-semialdehyde + NADP+ + Phosphate <-> N-Acetyl-L-glutamyl 5-phosphate + H+ + NADPH | cytosol | 1.2.1.38 | ECSE_4251 | -
ACOTA: Acetylornithine transaminase | N2-Acetyl-L-ornithine + 2-Oxoglutarate <-> N-Acetyl-L-glutamate 5-semialdehyde + L-Glutamate | cytosol | 2.6.1.11 | ECSE_1918 or ECSE_3621 | -
NACODA: N-acetylornithine deacetylase | N-Acetyl-L-glutamate 5-semialdehyde + H2O -> Acetate + L-Glutamate 5-semialdehyde | cytosol | - | ECSE_4250 | -
G5SADs: L-glutamate 5-semialdehyde dehydratase (spontaneous) | L-Glutamate 5-semialdehyde -> 1-Pyrroline-5-carboxylate + H2O + H+ | cytosol | - | none (spontaneous) | -
P5CD: 1-pyrroline-5-carboxylate dehydrogenase | 1-Pyrroline-5-carboxylate + 2 H2O + NAD+ -> L-Glutamate + H+ + NADH | cytosol | 1.5.1.12, 1.2.1.88 | ECSE_1076 | -
GLU5K: Glutamate 5-kinase | ATP + L-Glutamate -> ADP + L-Glutamate 5-phosphate | cytosol | 2.7.2.11 | ECSE_0262 | -
G5SD: Glutamate-5-semialdehyde dehydrogenase | L-Glutamate 5-phosphate + H+ + NADPH -> L-Glutamate 5-semialdehyde + NADP+ + Phosphate | cytosol | 1.2.1.41 | ECSE_0263 | -
UNK3: 2-keto-4-methylthiobutyrate transamination | 2-keto-4-methylthiobutyrate + L-Glutamate -> 2-Oxoglutarate + L-Methionine | cytosol | 2.6.1.57, 2.6.1.5 | ECSE_4347 | -
SOTA: Succinylornithine transaminase | 2-Oxoglutarate + N2-Succinyl-L-ornithine -> L-Glutamate + N2-Succinyl-L-glutamate 5-semialdehyde | cytosol | 2.6.1.81 | ECSE_1918 | -
SGSAD: Succinylglutamic semialdehyde dehydrogenase | H2O + NAD+ + N2-Succinyl-L-glutamate 5-semialdehyde -> 2 H+ + NADH + N2-Succinyl-L-glutamate | cytosol | 1.2.1.71 | ECSE_1916 | -
SGDS: Succinylglutamate desuccinylase | H2O + N2-Succinyl-L-glutamate -> L-Glutamate + Succinate | cytosol | 3.5.1.96 | ECSE_1914 | -
P5CR: Pyrroline-5-carboxylate reductase | 1-Pyrroline-5-carboxylate + 2 H+ + NADPH -> NADP+ + L-Proline | cytosol | 1.5.1.2 | ECSE_0407 | -
PROD2: Proline dehydrogenase | FAD + L-Proline -> 1-Pyrroline-5-carboxylate + FADH2 + H+ | cytosol | 1.5.-.-, 1.5.99.8 | ECSE_1076 | -
GHBDHx: Gamma-hydroxybutyrate dehydrogenase (NADH) | H+ + NADH + Succinic semialdehyde <-> Gamma-hydroxybutyrate + NAD+ | cytosol | 1.1.1.61 | ECSE_4165 | -
SSALy: Succinate-semialdehyde dehydrogenase (NADP) | H2O + NADP+ + Succinic semialdehyde -> 2 H+ + NADPH + Succinate | cytosol | 1.2.1.79, 1.2.1.16 | ECSE_2914 or ECSE_1615 | -
SSALx: Succinate-semialdehyde dehydrogenase (NAD) | H2O + NAD+ + Succinic semialdehyde -> 2 H+ + NADH + Succinate | cytosol | 1.2.1.16, 1.2.1.24 | ECSE_1615 | -
SPMS: Spermidine synthase | S-Adenosylmethioninamine + Putrescine -> 5-Methylthioadenosine + H+ + Spermidine | cytosol | 2.5.1.16 | ECSE_0121 | -
MTAN: Methylthioadenosine nucleosidase | 5-Methylthioadenosine + H2O -> 5-Methylthio-D-ribose + Adenine | cytosol | 3.2.2.9, 3.2.2.16 | ECSE_0160 | -
GSPMDS: Glutathionylspermidine synthetase | ATP + Reduced glutathione + Spermidine -> ADP + Glutathionylspermidine + H+ + Phosphate | cytosol | 6.3.1.8, 6.3.1.9 | ECSE_3273 | -
GSPMDA: Glutathionylspermidine amidase | Glutathionylspermidine + H2O -> Reduced glutathione + Spermidine | cytosol | 3.5.1.-, 3.5.1.78 | ECSE_3273 | -
SPMDAT1: Spermidine acetyltransferase | Acetyl-CoA + Spermidine -> N1-Acetylspermidine + CoA + H+ | cytosol | 2.3.1.57 | ECSE_1705 | -
SPMDAT2: Spermidine acetyltransferase (N8) | Acetyl-CoA + Spermidine -> CoA + H+ + N8-Acetylspermidine | cytosol | 2.6.1.29, 2.3.1.57 | ECSE_1705 | -
OCBT: Ornithine carbamoyltransferase | Carbamoyl phosphate + Ornithine <-> L-Citrulline + H+ + Phosphate | cytosol | 2.1.3.3 | ECSE_4560 | -
ARGSS: Argininosuccinate synthase | L-Aspartate + ATP + L-Citrulline -> AMP + N(omega)-(L-Arginino)succinate + H+ + Diphosphate | cytosol | 6.3.4.5 | ECSE_3457 | -
ARGSL: Argininosuccinate lyase | N(omega)-(L-Arginino)succinate <-> L-Arginine + Fumarate | cytosol | 4.3.2.1 | ECSE_4253 | -
ARGDC: Arginine decarboxylase | L-Arginine + H+ -> Agmatine + CO2 | cytosol | 4.1.1.19 | ECSE_4415 | -
AGMT: Agmatinase | Agmatine + H2O -> Putrescine + Urea | cytosol | 3.5.3.11 | ECSE_3205 | -
AST: Arginine succinyltransferase | L-Arginine + Succinyl-CoA -> CoA + H+ + N2-Succinyl-L-arginine | cytosol | 2.3.1.109 | ECSE_1917 | -
SADH: Succinylarginine dihydrolase | 2 H2O + 2 H+ + N2-Succinyl-L-arginine -> CO2 + 2 Ammonium + N2-Succinyl-L-ornithine | cytosol | 3.5.3.23 | ECSE_1915 | -
ADMDC: Adenosylmethionine decarboxylase | S-Adenosyl-L-methionine + H+ -> S-Adenosylmethioninamine + CO2 | cytosol | 4.1.1.50 | ECSE_0120 | -
APCS: Aminopropylcadaverine synthase | 1,5-Diaminopentane + S-Adenosylmethioninamine -> 5-Methylthioadenosine + H+ + N-3-aminopropyl-1,5-diaminopentane | cytosol | 2.5.1.16 | ECSE_0121 | -
ARGDCpp: Arginine decarboxylase | L-Arginine + H+ -> Agmatine + CO2 | periplasm | 4.1.1.19 | ECSE_3207 | -
AMPTASEPG: Aminopeptidase (pro-gly) | H2O + L-Prolinylglycine -> Glycine + L-Proline | cytosol | - | ECSE_4566 or ECSE_0257 or ECSE_2809 or ECSE_0993 | -
CBPS: Carbamoyl-phosphate synthase (glutamine-hydrolysing) | 2 ATP + L-Glutamine + H2O + Bicarbonate -> 2 ADP + Carbamoyl phosphate + L-Glutamate + 2 H+ + Phosphate | cytosol | 6.3.5.5 | ECSE_0032 and ECSE_0033 | -